EC 1.4.3.2: L-amino-acid oxidase (BRENDA) (part 9 of 9)

Kasai, K.; Ito, Y.; Nitta, A.; Ariyoshi, K.; Nakamura, T.; Miura, T. Metal coordination by L-amino acid oxidase derived from flounder Platichthys stellatus is structurally essential and regulates antibacterial activity (2020), Appl. Microbiol. Biotechnol., 104, 9645-9654 .
Organisms: Platichthys stellatus
Protein: LAAO-1 (D2KWB6) (isoform LAAO-1)
Substrates and products: L-lysine + H2O + O2 -> 6-amino-2-oxohexanoate + NH3 + H2O2
Metals and ions: Iron (the mole ratios of one wild-type protein to iron, zinc, and magnesium are 0.12, 0.50, and 3.61, respectively); Magnesium (the mole ratios of one wild-type protein to iron, zinc, and magnesium are 0.12, 0.50, and 3.61, respectively); Zinc (the mole ratios of one wild-type protein to iron, zinc, and magnesium are 0.12, 0.50, and 3.61, respectively)
Inhibitors (-): EDTA (the Michaelis constant of LAAO1 decreases and the catalytic constant (Kcat/Km) value increases following pre-treatment with EDTA. EDTA pre-chelated LAAO1 is more active than the non-EDTA treated LAAO1 sample against Staphylococcus aureus ATCC 25923, MRSA clinical isolate 87-7927, and Vibrio parahaemolyticus RIMD2210001)
KM: 13 mM for L-lysine (pH 7, 37°C, EDTA-treated protein); 67.7 mM for L-lysine (pH 7, 37°C, untreated protein)
kcat: 0.00085 s-1 for L-lysine (pH 7, 37°C, EDTA-treated protein); 0.0302 s-1 for L-lysine (pH 7, 37°C, untreated protein)
kcat/KM: 0.00045 mM-1 s-1 for L-lysine (pH 7, 37°C, untreated protein); 0.00085 mM-1 s-1 for L-lysine (pH 7, 37°C, EDTA-treated protein)
Variants: H209A (non-metal coordinating mutant, the levels of iron, zinc, and magnesium are similar to those of wild-type); H348A (contrary to wild-type, no magnesium ion is detected); H348A (mutant does not display antibacterial activity)
Crystal structure: homology modeling of LAAO1 predicts metal coordination by residues Y241, H348, and D406
Cloning: expression in Pichia pastoris
Names used: LAAO-1

Wiezel, G.A.; Rustiguel, J.K.; Morgenstern, D.; Zoccal, K.F.; Faccioli, L.H.; Nonato, M.C.; Ueberheide, B.; Arantes, E.C. Insights into the structure, function and stability of bordonein-L, the first L-amino acid oxidase from Crotalus durissus terrificus snake venom (2019), Biochimie, 163, 33-49 .
Organisms: Crotalus durissus terrificus
Protein: C0HJE7
Substrates and products: L-isoleucine + H2O + O2 -> 3-methyl-2-oxopentanoate + NH3 + H2O2; L-leucine + H2O + O2 -> 2-oxo-4-methylpentanoate + NH3 + H2O2; L-methionine + H2O + O2 -> 4-methylthio-2-oxobutanoate + NH3 + H2O2; L-phenylalanine + O2 -> phenylpyruvate + NH3 + H2O2; L-tryptophan + H2O + O2 -> indole-3-pyruvate + NH3 + H2O2; enzyme shows highest enzymatic activities upon the following L-hydrophobic amino acids: Met, Leu, Trp, Phe and Ile. L-amino acids not oxidized by bordonein-L include Lys, Ser, Thr, Pro, Asp, Gly, Tyr, Cys and Glu. Low activity is observed with His and Arg. Gln, Val, Asn and Ala are even more poorly oxidized by bordonein-L
Cofactors: FAD
KM: 0.14 mM for L-phenylalanine (pH not specified in the publication, temperature not specified in the publication); 0.48 mM for L-tryptophan (pH not specified in the publication, temperature not specified in the publication); 0.58 mM for L-leucine (pH not specified in the publication, temperature not specified in the publication); 0.97 mM for L-methionine (pH not specified in the publication, temperature not specified in the publication); 3.9 mM for L-isoleucine (pH not specified in the publication, temperature not specified in the publication)
kcat: 3421 s-1 for L-isoleucine (pH not specified in the publication, temperature not specified in the publication); 3483 s-1 for L-phenylalanine (pH not specified in the publication, temperature not specified in the publication); 3720 s-1 for L-tryptophan (pH not specified in the publication, temperature not specified in the publication); 5965 s-1 for L-leucine (pH not specified in the publication, temperature not specified in the publication); 7284 s-1 for L-methionine (pH not specified in the publication, temperature not specified in the publication)
kcat/KM: 900 mM-1 s-1 for L-isoleucine (pH not specified in the publication, temperature not specified in the publication); 7500 mM-1 s-1 for L-methionine (pH not specified in the publication, temperature not specified in the publication); 7800 mM-1 s-1 for L-tryptophan (pH not specified in the publication, temperature not specified in the publication); 10000 mM-1 s-1 for L-leucine (pH not specified in the publication, temperature not specified in the publication); 25000 mM-1 s-1 for L-phenylalanine (pH not specified in the publication, temperature not specified in the publication)
Specific activity: 5.44 µmol/min/mg (pH not specified in the publication, temperature not specified in the publication)
Source tissue: venom
Post-translational modification: glycoprotein (sequence contains one N-glycosylation site and two disulfide bonds, protein shows about 5% carbohydrate content)
Subunits: x * 113833, calculated from sequence
pI: 8.2 (calculated from sequence)
Stability: the enzyme tends to destabilize from neutral to basic pHs and in presence of mono/bivalent ions and it is highly stabilized by acid pHs and its substrates
Purification: purification by cationic exchange, size exclusion, and glycoprotein affinity
Application: medicine (the enzyme exhibits cytotoxicity against fibroblast cell line and kills Leishmania amazonensis promastigotes, intensified by substrate addition)
Names used: bordonein-L

Im, D.; Matsui, D.; Arakawa, T.; Isobe, K.; Asano, Y.; Fushinobu, S. Ligand complex structures of L-amino acid oxidase/monooxygenase from Pseudomonas sp. AIU 813 and its conformational change (2018), FEBS open bio, 8, 314-324 .
Organisms: Pseudomonas sp.
Protein: laao (W6JQJ6) (bifunctional L-amino acid oxidase/monooxygenase, cf. EC. 1.13.12.2)
Substrates and products: L-arginine + H2O + O2 -> 5-guanidino-2-oxopentanoate + NH3 + H2O2; L-lysine + H2O + O2 -> 6-amino-2-oxohexanoic acid + NH3 + H2O2; L-ornithine + H2O + O2 -> 5-amino-2-oxopentanoate + NH3 + H2O2
KM: 0.018 mM for L-lysine (mutant D238E, pH 7, 30°C); 0.022 mM for L-ornithine (wild-type, pH 7, 30°C); 0.027 mM for L-lysine (wild-type, pH 7, 30°C); 0.041 mM for L-ornithine (mutant D238E, pH 7, 30°C); 0.048 mM for L-arginine (wild-type, pH 7, 30°C); 0.059 mM for L-lysine (mutant D238F, pH 7, 30°C); 0.08 mM for L-arginine (mutant D238F, pH 7, 30°C); 0.41 mM for L-arginine (mutant D238A, pH 7, 30°C); 0.45 mM for L-ornithine (mutant D238A, pH 7, 30°C); 0.61 mM for L-lysine (mutant D238A, pH 7, 30°C)
kcat: 0.1 s-1 for L-arginine (mutant D238A, pH 7, 30°C); 0.1 s-1 for L-arginine (mutant D238F, pH 7, 30°C); 0.17 s-1 for L-lysine (mutant D238F, pH 7, 30°C); 0.37 s-1 for L-ornithine (mutant D238A, pH 7, 30°C); 0.41 s-1 for L-arginine (wild-type, pH 7, 30°C); 0.5 s-1 for L-lysine (mutant D238A, pH 7, 30°C); 0.58 s-1 for L-ornithine (mutant D238E, pH 7, 30°C); 0.8 s-1 for L-lysine (wild-type, pH 7, 30°C); 1.5 s-1 for L-ornithine (wild-type, pH 7, 30°C); 2.3 s-1 for L-lysine (mutant D238E, pH 7, 30°C)
kcat/KM: 0.24 mM-1 s-1 for L-arginine (mutant D238A, pH 7, 30°C); 0.82 mM-1 s-1 for L-lysine (mutant D238A, pH 7, 30°C); 0.82 mM-1 s-1 for L-ornithine (mutant D238A, pH 7, 30°C); 1.3 mM-1 s-1 for L-arginine (mutant D238F, pH 7, 30°C); 3.5 mM-1 s-1 for L-lysine (mutant D238F, pH 7, 30°C); 8.5 mM-1 s-1 for L-arginine (wild-type, pH 7, 30°C); 14 mM-1 s-1 for L-ornithine (mutant D238E, pH 7, 30°C); 30 mM-1 s-1 for L-lysine (wild-type, pH 7, 30°C); 68 mM-1 s-1 for L-ornithine (wild-type, pH 7, 30°C); 130 mM-1 s-1 for L-lysine (mutant D238E, pH 7, 30°C)
Variants: D238A (the interaction of Asp238 with the terminal, positively charged group of the substratesis critical for substrate binding but not for catalytic control between the oxidase/monooxygenase activities); D238E (mutant displays increased catalytic activities); D238F (mutant exhibits altered substrate specificity to long hydrophobic substrates)
Crystal structure: structures of L-AAO/MOG complexed with L-Lys, L-ornithine, and L-Arg. Residue Asp238 is located at the ceiling of a long hydrophobic pocket and forms a strong interaction with the terminal, positively charged group of the substrates. In the ligand-free structure, there are two channels connecting the active site and solvent, and a short region located at the dimer interface is disordered. In the L-Lys complex structure, a loop region is displaced to plug the channels
Names used: L-AAO/MOG

Jiang, B.; Wang, J.; Luo, H.L.; Lu, G.L.; Li, Y.W.; Li, A.X. L-amino acid oxidase expression profile and biochemical responses of rabbitfish (Siganus oramin) after exposure to a high dose of Cryptocaryon irritans (2017), Fish Shellfish Immunol., 69, 85-89 .
Organisms: Siganus canaliculatus
Protein: P86810
Expression: up-regulated (after infection with Cryptocaryon irritans, the LAAO mRNA is upregulated early post infection (from 6 to 24 h) in both gill and spleen, but then returns to normal levels)
Source tissue: gill (pronounced expression); head kidney (pronounced expression); muscle (lower expression rate than in head kidney and gill)
Application: medicine (after infection with Cryptocaryon irritans, the LAAO mRNA is upregulated early post infection (from 6 to 24 h) in both gill and spleen, but then returns to normal levels)
Names used: head kidney and gill

Han, X.; Huang, Y.; Hou, Y.; Dang, H.; Li, R. Recombinant expression and functional analysis of antimicrobial Siganus oramin L-amino acid oxidase using the Bac-to-Bac baculovirus expression system (2020), Fish Shellfish Immunol., 98, 962-970 .
Organisms: Siganus canaliculatus
Protein: P86810
Substrates and products: L-lysine + H2O + O2 -> 6-amino-2-oxohexanoate + NH3 + H2O2
Inhibitors (-): Pepsin 10 mg/ml, complete inhibition; proteinase K 10 mg/ml, complete inhibition; Trypsin 10 mg/ml, complete inhibition
Function: crude recombinant LAAO enzyme displays strong antibacterial activity against aquatic pathogens, particularly Streptococcus agalactiae and Streptococcus iniae. The antibacterial activity of recombinant LAAO is directly associated with H2O2 production, the crude enzyme can maintain a high level of antibacterial activity against both Gram-positive and -negative bacteria from 4°C to 30°C
Subunits: x * 60000, SDS-PAGE, x * 55948, calculated from sequence
pI: calculated from sequence 5.9
Cloning: expression in Sf9 cell, the recombinant baculovirus rSR-LAAO is abundantly expressed in infected Sf9 insect cells
Organic Solvent Stability: Acetone treatment reduces the relative bacteriostatic activity to 62.35%; Ethanol adding an equal volume of ethanol has a minimal impact on the antibacterial activity of crude recombinant LAAO; Methanol treatment reduces the relative bacteriostatic activity to 62.54%
Temperature Range [°C]: 4 30 crude enzyme can maintain a high level of antibacterial activity against both Gram-positive and -negative bacteria from 4°C to 30°C

Soares, T.G.; Santos, J.L.D.; Alvarenga, V.G.; Santos, J.S.C.; Leclercq, S.Y.; Faria, C.D.; Oliveira, M.A.A.; Bemquerer, M.P.; Sanchez, E.O.F.; de Lima, M.E.; Figueiredo, S.G.; Borges, M.H. Biochemical and functional properties of a new l-amino acid oxidase (LAAO) from Micrurus lemniscatus snake venom (2020), Int. J. Biol. Macromol., 154, 1517-1527 .
Organisms: Micrurus lemniscatus
Substrates and products: L-leucine + H2O + O2 -> 2-oxo-4-methylpentanoate + NH3 + H2O2; L-tryptophan + H2O + O2 -> indole-3-pyruvate + NH3 + H2O2; L-tyrosine + H2O + O2 -> 3-(4-hydroxyphenyl)pyruvate + NH3 + H2O2; enzyme shows high specificity for Tyr, Trp and Leu and moderate specificity for Phe > Met > Thr, while other amino acids as Ser, Gly, Lys and Pro are not oxidized; products: (not stated)
Function: enzyme blocks aggregation induced by collagen on washed blood platelets in a rather weak manner, it does not inhibit platelet aggregation induced by ADP on platelet-rich plasma. The enzyme displays in vitro antibacterial activity against Staphylococcus aureus (MIC/MBC of 0.39 microg/ml) and in vitro leishmanicidal action against Leishmania amazonensis and L. chagasi (IC50 values of 0.14 and 0.039 microg/ml, respectively). These activities are significantly reduced by catalase
Source tissue: venom
Post-translational modification: glycoprotein enzyme contains a large proportion of typical N- (about 38.0%) and O- (about 23.0%) linked glycoconjugates
Subunits: x * 69000, SDS-PAGE and MALDI-TOF
pI: Micrurus lemniscatus presence of several isoform, pI 6.3-8.9, isoelectric focusing additional information
Purification: by size exclusion chromatography
Organism: Micrurus lemniscatus
Specific activity (µmol/min/mg): 800 substrate L-tyrosine, pH 8.5, 37°C
pH Optimum: 8.5

BRENDA reference 763155
Organisms: Crotalus adamanteus
Activators (+): PMSF (exposure of the enzyme to phenylmethylsulfonyl fluoride results in the LAAO expressing anticoagulant activity, preventing contact activation generated thrombin from forming a clot)
Inhibitors (-): LAAO is not inhibited by carbon monoxide releasing molecule CORM-2 nor by EDTA
Source tissue: venom
Application: medicine (enzyme displays fibrinogen polymerizing procoagulation and PMSF-associated anticoagulation. The LAAO must be polymerizing fibrinogen independent of endogenous thrombin generation and FXIII crosslinking. The direct deaminating action of LAAO, not the coincident generation of H2O2, is responsible for the coagulation procoagulant profile)

Pajak, M. Methylated derivatives of L-tyrosine in reaction catalyzed by L-amino acid oxidase isotope and inhibitory effects (2020), J. Biochem., 168, 509-514 .
Organisms: Crotalus atrox
Protein: P56742
Substrates and products: L-tyrosine + H2O + O2 -> 3-(4-hydroxyphenyl)-2-oxopropanoate + NH3 + H2O2; O-methyl-L-tyrosine + H2O + O2 -> 3-(4-methoxyphenyl)-2-oxopropanoate + NH3 + H2O2
Inhibitors (-): alpha-methyl-L-tyrosine (mixed type inhibitor); N-methyl-L-tyrosine (competitive inhibitor)
Ki: 3.12 mM for alpha-methyl-L-tyrosine (pH 7.5, temperature not specified in the publication); 7.96 mM for N-methyl-L-tyrosine (pH 7.5, temperature not specified in the publication)
KM: 0.044 mM for O-methyl-L-tyrosine (pH 7.5, temperature not specified in the publication); 0.13 mM for L-tyrosine (pH 7.5, temperature not specified in the publication); 0.19 mM for L-tyrosine (presence of 1 mM O-methyl-L-tyrosine, pH 7.5, temperature not specified in the publication)
Source tissue: commercial preparation

Oike, K.; Groeger, H. Process properties of an L-amino acid oxidase from Hebeloma cylindrosporum for the synthesis of phenylpyruvic acid from l-phenylalanine (2020), J. Biotechnol., 323, 203-207 .
Organisms: Hebeloma cylindrosporum
Protein: S4S6Z0 (isoform LAAO4)
Substrates and products: L-phenylalanine + O2 -> phenylpyruvate + NH3 + H2O2
Application: synthesis (synthesis of phenylpyruvic acid from L-phenylalanine using biotransformations with specified amounts of purified enzyme or activated lysate prepared from the whole cells. 20 mM of substrate are converted after 4 h reaction. The formation of undesired byproducts such as phenylacetic acid is suppressed using a commercially available catalase enzyme)
Names used: LAAO4

Lu, W.; Hu, L.; Yang, J.; Sun, X.; Yan, H.; Liu, J.; Chen, J.; Cheng, X.; Zhou, Q.; Yu, Y.; Wei, J.F.; Cao, P. Isolation and pharmacological characterization of a new cytotoxic L-amino acid oxidase from Bungarus multicinctus snake venom (2018), J. Ethnopharmacol., 213, 311-320 .
Organisms: Bungarus multicinctus
Protein: A8QL51
Substrates and products: L-isoleucine + H2O + O2 -> 3-methyl-2-oxo-pentanoate + NH3 + H2O2 (about 70% of the activity with L-leucine); L-leucine + H2O + O2 -> 4-methyl-2-oxopentanoate + NH3 + H2O2; L-methionine + H2O + O2 -> 4-(methylsulfanyl)-2-oxobutanoate + NH3 + H2O2 (about 110% of the activity with L-leucine); L-phenylalanine + O2 -> phenylpyruvate + NH3 + H2O2 (about 80% of the activity with L-leucine); L-tyrosine + H2O + O2 -> 4-hydroxyphenylpyruvate + NH3 + H2O2 (about 60% of the activity with L-leucine); enzyme displays a catalytic preference for hydrophobic L-amino acids. It is very active against L-Met, L-Leu, L-Phe, L-Ile, L-Tyr and moderately active against L-Pro, L-Val, L-Gln and L-Ala while it has low catalytic activity for the other L-amino acids. No substrate: D-amino acids
Post-translational modification: glycoprotein (sugars account for approximately 12% of total mass)
Subunits: x * 65000, SDS-PAGE, x * 58800, calculated from sequence
Temperature optimum: 45 °C
Temperature range: 30-48 °C
Storage: -20°C, 1 month, 93% residual activity; 4°C, 1 month, 76% residual activity
Purification: by Sephadex G-75 gel filtration, Sephadex G-25 desalting, Q ion-exchange chromatography
Application: medicine (apotxin can selectively kill tumor cells, with less cytotoxicity to the normal cells. Its anti-tumor activity is mainly due to the hydrogen peroxide produced from LAAO oxidation, but catalase does not reverse its anti-tumor effect completely. Deglycosylation can significantly reduce the LAAO activity and anti-tumor activity of apotxin)
Names used: apotxin; LAAO

Andreo-Vidal, A.; Sanchez-Amat, A.; Campillo-Brocal, J. The Pseudoalteromonas luteoviolacea L-amino acid oxidase with antimicrobial activity is a flavoenzyme (2018), Mar. Drugs, 16, 499 .
Organisms: Pseudoalteromonas luteoviolacea
Substrates and products: L-glutamine + H2O + O2 -> 2-oxoglutarate + NH3 + H2O2; L-leucine + H2O + O2 -> 4-methyl-2-oxopentanoate + NH3 + H2O2; L-Gln and L-Leu are the preferred substrates. LAAO also oxidizes in decreasing order L-Glu > L-Met > L-Ile > L-Arg > L-Phe > L-Tyr > L-Ala > L-Val > L-Lys > L-Trp > L-His > LAsn
Cofactors: FAD
Subunits: x * 74000, calculated from sequence and SDS-PAGE
pI: 4.9 (calculated from sequence)
Cloning: expression in Escherichia coli

Hess, M.C.; Bloess, S.; Risse, J.M.; Friehs, K.; Fischer von Mollard, G. Recombinant expression of an l-amino acid oxidase from the fungus Hebeloma cylindrosporum in Pichia pastoris including fermentation (2020), MicrobiologyOpen, 9, e1112 .
Organisms: Hebeloma cylindrosporum
Protein: S4S6Z0 (isoform LAAO4)
Substrates and products: 4-chloro-DL-phenylalanine + H2O + O2 -> 2-oxo-3-(4-chlorophenyl)-propanoate + NH3 + H2O2; DL-homophenylalanine + H2O + O2 -> 2-oxo-4-phenylbutanoate + NH3 + H2O2; L-alanine + H2O + O2 -> 2-oxopropanoate + NH3 + H2O2; L-arginine + H2O + O2 -> 2-oxo-5-guanidinopentanoate + NH3 + H2O2; L-asparagine + H2O + O2 -> 2-oxo-3-phenylpropanoate + NH3 + H2O2; L-glutamate + H2O + O2 -> 2-oxoglutarate + NH3 + H2O2; L-glutamate dimethyl ester + H2O + O2 -> 2-oxoglutarate dimethyl ester + NH3 + H2O2; L-glutamine + H2O + O2 -> 2-oxo-4-carbamoylbutanoic acid + NH3 + H2O2; L-histidine + H2O + O2 -> 3-(1H-imidazol-4-yl)-2-oxopropanoate + NH3 + H2O2; L-isoleucine + H2O + O2 -> 3-methyl-2-oxo-pentanoate + NH3 + H2O2; L-leucine + H2O + O2 -> 4-methyl-2-oxopentanoate + NH3 + H2O2; L-leucine methyl ester + H2O + O2 -> methyl 4-methyl-2-oxopentanoate + NH3 + H2O2; L-lysine + H2O + O2 -> 6-amino-2-oxohexanoate + NH3 + H2O2; L-methionine + H2O + O2 -> 4-methylsulfanyl-2-oxobutanoate + NH3 + H2O2; L-methionine methyl ester + H2O + O2 -> methyl 4-methylsulfanyl-2-oxobutanoate + NH3 + H2O2; L-norleucine + H2O + O2 -> 2-oxohexanoate + NH3 + H2O2; L-ornithine + H2O + O2 -> 5-amino-2-oxopentanoate + NH3 + H2O2; L-phenylalanine + H2O + O2 -> 2-oxo-3-phenylpropanoate + NH3 + H2O2; L-phenylalanine methyl ester + H2O + O2 -> methyl 2-oxo-3-phenylpropanoate + NH3 + H2O2; L-tyrosine + H2O + O2 -> 3-(4-hydroxyphenyl)pyruvate + NH3 + H2O2
Cofactors: FAD (FAD loading of the enzyme expressed in Pichia pastoris is 80%-100% in different expressions)
Activators (+): enzyme is activated by incubation for 10 min at pH 3
KM: 0.04 mM for L-leucine (untreated recombinant protein, pH 7, 30°C); 0.07 mM for L-phenylalanine (acid-activited recombinant protein, pH 7, 30°C); 0.07 mM for L-phenylalanine (untreated recombinant protein, pH 7, 30°C); 0.16 mM for L-methionine (untreated recombinant protein, pH 7, 30°C); 0.29 mM for L-leucine (acid-activited recombinant protein, pH 7, 30°C); 0.41 mM for L-methionine (acid-activated recombinant protein, pH 7, 30°C); 0.51 mM for L-glutamine (untreated recombinant protein, pH 7, 30°C); 0.59 mM for L-glutamine (acid-activited recombinant protein, pH 7, 30°C); 1.12 mM for L-phenylalanine methyl ester (acid-activited recombinant protein, pH 7, 30°C); 1.85 mM for L-phenylalanine methyl ester (untreated recombinant protein, pH 7, 30°C); 3.01 mM for L-leucine methyl ester (untreated recombinant protein, pH 7, 30°C); 3.58 mM for L-leucine methyl ester (acid-activited recombinant protein, pH 7, 30°C)
Specific activity: 2 µmol/min/mg (untreated enzyme, expressed as 6His-LAAO4 in Escherichia coli, pH 7, 30°C); 20-40 µmol/min/mg (acid-treated enzyme, expressed as 9His-LAAO4 in Pichia pastoris, as well as 6His-LAAO4 expressed in Escherichia coli, pH 7, 30°C); 1020 µmol/min/mg (untreated enzyme, expressed as 9His-LAAO4 in Pichia pastoris, pH 7, 30°C)
Post-translational modification: glycoprotein (sequence contains four putative N-glycosylation sites predicted at amino acid residues N54, N164, N193, and N331)
Variants: N54A/N164A/N193A/N331A (mutation of the potential glycosylatoon sites, mutant enzyme has the same mobility as the lower band of 9His-LAAO4 treated with PNGaseF)
Subunits: trimer (3 * 69600, calculated from sequence, 3 * 75000, SDS-PAGE of 9His-LAAO4 expressed in Pichia pastoris)
Molecular weight: 216000 Da (gel filtration)
pH optimum: 6-9 (broad, acid-treated enzyme)
pH range: 3 (complete loss of activity below)
Cloning: expression in Pichia pastoris
Application: synthesis (expression of isoform LAOO4 in the yeast Pichia pastoris with a 9His-tag and comparison with the 6His-LAAO4 expressed in Escherichia coli. The expression of the enzyme with an ER-signal sequence in Pastoris pastoris results in a glycosylated, secreted protein. The enzymatic activity without activation is higher after expression in Pichia pastoris compared to Escherichia coli. Due to treatment with acidic pH, a striking increase of activity can be detected for both expression systems resulting in similar specific activities after acid activation)
Names used: LAAO4

Rey-Suarez, P.; Acosta, C.; Torres, U.; Saldarriaga-Cordoba, M.; Lomonte, B.; Nunez, V. MipLAAO, a new L-amino acid oxidase from the redtail coral snake Micrurus mipartitus (2018), PeerJ, 6, e4924 .
Organisms: Micrurus mipartitus
Protein: A0A2U8QPE6 (mRNA transcripts show six isoforms with minor variations among them)
Substrates and products: L-leucine + H2O + O2 -> 4-methyl-2-oxopentanoate + NH3 + H2O2; L-tryptophan + H2O + O2 -> 3-(1H-indol-3-yl)-2-oxopropanoate + NH3 + H2O2; L-tyrosine + H2O + O2 -> 3-(4-hydroxyphenyl)-2-oxopropanoate + NH3 + H2O2; enzyme shows a preference for hydrophobic amino acids
Function: evolution (enzyme is placed within the clade of homologous proteins from elapid snakes, characterized by the conserved serine at position 223)
Source tissue: venom
Post-translational modification: glycoprotein (presence of three putative N-glycosylation sites)
Subunits: x * 59101, MALDI-TOF
pH optimum: 8
pI: 8.9 (calculated from sequence)

BRENDA reference 763595
Organisms: Trichoderma harzianum, Trichoderma harzianum ETS323
Protein: A0A0F9ZWK9 [Trichoderma harzianum, Trichoderma harzianum ETS323]
Function: physiological function (transgenic tobacco overexpressing LAAO shows enhanced resistance against Sclerotinia sclerotiorum and Botrytis cinerea and activates the expression of defense-related genes and the genes involved in salicylic acid, jasmonic acid, and ethylene biosynthesis accompanied by substantial accumulation of H2O2 in chloroplasts, cytosol around chloroplasts, and cell membranes of transgenic tobacco. The enzyme binds to chlorophyll a/b binding protein) [Trichoderma harzianum]
Localisation: chloroplast [Trichoderma harzianum]

Usuda, K.; Kawase, T.; Shigeno, Y.; Fukuzawa, S.; Fujii, K.; Zhang, H.; Tsukahara, T.; Tomonaga, S.; Watanabe, G.; Jin, W.; Nagaoka, K. Hippocampal metabolism of amino acids by L-amino acid oxidase is involved in fear learning and memory (2018), Sci. Rep., 8, 11073 .
Organisms: Mus musculus
Protein: Il4i1 (O09046)
Function: physiological function (compared to wild-type mice, LAO1 KO mice exhibit impaired fear learning and memory function in a passive avoidance test, coinciding with significantly reduced hippocampal acetylcholine levels, while treatment with donepezil, a reversible acetylcholine esterase inhibitor, inhibits this reduction. Knocking out LAO1 affects amino acid metabolism (mainly of phenylalanine) in the hippocampus. Phenylalanine levels are elevated in LAO1 KO mice, while phenylpyruvic acid levels are reduced. Knocking out LAO1 decreases hippocampal mRNA levels of pyruvate kinase, which is inhibited by phenylalanine)
Names used: LAO1

Costal-Oliveira, F.; Stransky, S.; Guerra-Duarte, C.; Naves de Souza, D.L.; Vivas-Ruiz, D.E.; Yarleque, A.; Sanchez, E.F.; Chavez-Olortegui, C.; Braga, V.M.M. L-amino acid oxidase from Bothrops atrox snake venom triggers autophagy, apoptosis and necrosis in normal human keratinocytes (2019), Sci. Rep., 9, 781 .
Organisms: Bothrops atrox
Protein: P0CC17
Source tissue: venom
Subunits: x * 57000, SDS-PAGE and mass spectrometry
Storage: LAAO is more stable when kept at -80°C, followed by 4°C, reactivation using sodium acetate buffer pH 5.0 for 30 min at 37°C leads to increased activity
Purification: purification by molecular exclusion, ion exchange and affinity purification
Application: medicine (LAAO is involved in dermonecrosis in mice and shows cytotoxic effects in normal human keratinocytes, the major cell type in the epidermis, which undergoes extensive necrosis at the snakebite site. Pharmacological inhibition by N-acetyl cysteine prevents Bothrops atrox venom-induced necrosis. Treatment with purified LAAO decreases keratinocyte viability with an effective Concentration (EC50) of 5.1 microg/ml. Cytotoxicity caused by LAAO is mediated by H2O2 and treated cells undergo autophagy, followed by apoptosis and necrosis. LAAO induces morphological alterations that precede cell death)

Mot, Y.Y.; Othman, I.; Sharifah, S.H. Synergistic antibacterial effect of co-administering adipose-derived mesenchymal stromal cells and Ophiophagus hannah L-amino acid oxidase in a mouse model of methicillin-resistant Staphylococcus aureus-infected wounds (2017), Stem Cell Res. Ther., 8, 005 .
Organisms: Ophiophagus hannah
Source tissue: venom
Subunits: x * 68000, SDS-PAGE
Application: medicine coadministering adipose-derived mesenchymal stromal cells and Ophiophagus hannah L-amino acid oxidase in a mouse model of methicillin-resistant Staphylococcus aureus-infected wounds results in reduction of MRSA load by one order of magnitude to the approximate range of 6 log10 colony-forming units compared to untreated controls (7.3 log10 CFU). Similar wound healing and improvements in histological parameters are observed between the two groups. Coadministration of adipose-derived mesenchymal stromal cells and L-amino acid oxidase reduces bacterial burden by approximately two orders of magnitude to 5.1 log10 CFU and leads to a significant enhancement in the wound healing process Ophiophagus hannah

Bhattacharjee, P.; Bera, I.; Chakraborty, S.; Ghoshal, N.; Bhattacharyya, D. Aristolochic acid and its derivatives as inhibitors of snake venom L-amino acid oxidase (2017), Toxicon, 138, 1-17 .
Organisms: Daboia russelii
Protein: G8XQX1
Substrates and products: L-leucine + H2O + O2 -> 4-methyl-2-oxo-pentanoate + NH3 + H2O2; L-phenylalanine + H2O + O2 -> phenylpyruvate + NH3 + H2O2
Inhibitors (-): 6-chloro-8-methoxy-6,11a-dihydro-2H-phenanthro[3,4-d][1,3]dioxole-5-carboxylic acid (derivative of aristolochic acid, significantly inhibits catalytic activity and reduces LAAO-induced cytotoxicity, interferes with the binding of LAAO to the cell membrane but does not interact with DNA. The derivative significantly reduces LAAO-induced ROS generation and cytotoxicity in HEK-293 and HepG2 cell lines); 6-hydroxy-8-methoxy-6,11a-dihydro-2H-phenanthro[3,4-d][1,3]dioxole-5-carboxylic acid (derivative of aristolochic acid, significantly inhibits catalytic activity and reduces LAAO-induced cytotoxicity, interferes with the binding of LAAO to the cell membrane but does not interact with DNA. The derivative significantly reduces LAAO-induced ROS generation and cytotoxicity in HEK-293 and HepG2 cell lines); aristolochic acid (reversible, mixed inhibition)
Source tissue: venom
Names used: LAAO

Lazo, F.; Vivas-Ruiz, D.E.; Sandoval, G.A.; Rodriguez, E.F.; Kozlova, E.E.G.; Costal-Oliveira, F.; Chavez-Olortegui, C.; Severino, R.; Yarleque, A.; Sanchez, E.F. Biochemical, biological and molecular characterization of an L-Amino acid oxidase (LAAO) purified from Bothrops pictus Peruvian snake venom (2017), Toxicon, 139, 74-86 .
Organisms: Bothrops pictus
Substrates and products: L-leucine + H2O + O2 -> 4-methyl-2-oxopentanoic acid + NH3 + H2O2
Cofactors: FAD
Inhibitors (-): 2-mercaptoethanol; glutathione; iodoacetate; not inhibitory: Ca2+, Mg2+ and Mn2+, PMSF, EDTA and glutamic acid; Zn2+
Function: evolution the enzyme is evolutively close related to LAAOs from Bothrops jararacussu, Bothrops moojeni and Bothrops atrox, and together with the LAAO from Bothrops pauloensis, they form a well-defined cluster of the Bothrops genus; the enzyme induces edema in mice, inhibits human platelet aggregation induced by ADP in a dose-dependent manner and shows antibacterial activity on Gram-positive and Gram-negative bacteria
Source tissue: venom
Post-translational modification: glycoprotein; proteolytic modification sequence contains a signal peptide of 11 amino acids
Subunits: dimer 2 * 65000, SDS-PAGE
Molecular weight: 132000 gel filtration
Temperature optimum: 35 45
Purification: by two chromatographic steps on Sephadex G-100 and CM Sephadex C-50
Organism: Bothrops pictus X2L4E2
Temperature Range [°C]: 50 rapid loss of activity above
Temperature Stability [°C]: 55 stable up to
pH Optimum: 8.5
pH Range: 7 10

BRENDA reference 763759
Organisms: Calloselasma rhodostoma
Protein: P81382
Function: physiological function (LAAO, in its native form, induces the ROS production in isolated human neutrophil and migration of cytosolic NADPH oxidase components p40phox, p47phox and p67phox to the membrane, and induces Rac, a GTPase protein member, with the involvement of intracellular signaling mediated by phospho protein kinase C-alpha)
Source tissue: venom

Salama, W.H.; Ibrahim, N.M.; El Hakim, A.E.; Bassuiny, R.I.; Mohamed, M.M.; Mousa, F.M.; Ali, M.M. L-Amino acid oxidase from Cerastes vipera snake venom Isolation, characterization and biological effects on bacteria and tumor cell lines (2018), Toxicon, 150, 270-279 .
Organisms: Cerastes vipera
Substrates and products: L-leucine + H2O + O2 -> 2-oxo-4-methylpentanoate + NH3 + H2O2; L-methionine + H2O + O2 -> 4-methylsulfanyl-2-oxobutanoate + NH3 + H2O2 (best substrate); L-phenylalanine + O2 -> phenylpyruvate + NH3 + H2O2; activity on amino acids in descending order is L-Met > L-Phe > L-Tyr > L-Arg > L-Ile > L-Trp
Metals and ions: Mn2+ (5 mM, enhances the enzyme activity by 10%)
Inhibitors (-): Co2+; Cu2+; Hg2+; not inhibitory: EDTA; Ni2+
KM: 12 mM for L-leucine (pH 8, 37°C)
kcat: 12 s-1 for L-leucine (pH 8, 37°C)
Source tissue: venom
Subunits: dimer (2 * 60000, SDS-PAGE)
Molecular weight: 120000 Da (gel filtration)
pH optimum: 7.5
Temperature optimum: 50 °C
Temperature range: 60 °C (25% residual activity)
Purification: by gel filtration followed by anion exchange chromatography
Application: medicine (LAAO exhibits a considerable cytotoxic activity against breast cancer cell line MCF-7 with IC50 value of 2.75 microg/ml. LAAO triggers antiproliferative activity via extensive H2O2 generation. LAAO exhibits a significant bactericidal activity against gram-positive and gram-negative bacteria, particularly Staphylococcus aureus and Escherichia coli with MIC values of 20 microg/ml)